CLPS, colipase, pancreatic (Homo sapiens)
=========================================

Lipid-related gene in the LIPID MAPS Proteome Database (LMP000979). Gene ID 1208. UniProt P04118.

Synonyms: -
Map Location: 6p21.31
Summary: The protein encoded by this gene is a cofactor needed by pancreatic lipase for efficient dietary lipid hydrolysis. It binds to the C-terminal, non-catalytic domain of lipase, thereby stabilizing an active conformation and considerably increasing the overall hydrophobic binding site. The gene product allows lipase to anchor noncovalently to the surface of lipid micelles, counteracting the destabilizing influence of intestinal bile salts. This cofactor is only expressed in pancreatic acinar cells, suggesting regulation of expression by tissue-specific elements. Three transcript variants encoding different isoforms have been found for this gene. [provided by RefSeq, Nov 2011]
Function: Colipase is a cofactor of pancreatic lipase. It allows the lipase to anchor itself to the lipid-water interface. Without colipase the enzyme is washed off by bile salts, which have an inhibitory effect on the lipase.
Function: Enterostatin has a biological activity as a satiety signal.
Similarity: Belongs to the colipase family. {ECO
Subcellular Location: Secreted.
Subunit: Forms a 1:1 stoichiometric complex with pancreatic lipase.
Tissue Specificity: Expressed by the pancreas.
KEGG pathways: Fat digestion and absorption
Reactome pathways: Digestion of dietary lipid; Retinoid metabolism and transport; Visual phototransduction
GO function: enzyme activator activity (IEA)
GO process: lipid catabolic process (IEA); lipid digestion (TAS); lipid metabolic process (NAS); phototransduction, visible light (TAS); retinoid metabolic process (TAS); small molecule metabolic process (TAS)
GO component: extracellular region (TAS); extracellular vesicular exosome (IDA)
Domains: Colipase; Colipase, C-terminal; Colipase, N-terminal; Colipase, conserved site